MNXR132570: trypanothione synthase

Reaction: Enzyme-ATP-Glutathione-Glutathionylspermidine complex (MNXM163369) = Enzyme-Glutathione-Glutathionylspermidine complex (MNXM163804) + ATP (MNXM3)
Not balanced or not checked.
Compounds:
- Enzyme-ATP-Glutathione-Glutathionylspermidine complex (MNXM163369; sabiorkM:29798)
- Enzyme-Glutathione-Glutathionylspermidine complex (MNXM163804; sabiorkM:29799)
- ATP (MNXM3; chebi:30616), C10H12N5O13P3, charge -4, SMILES NC1=NC=NC2=C1N=CN2[C@@H]1O[C@H](COP(=O)([O-])OP(=O)([O-])OP(=O)([O-])[O-])[C@@H](O)[C@H]1O
EC numbers: 6.3.1.9 (trypanothione synthase)

The same reaction in each source database:
- SABIO-RK 14042: ATP + Enzyme-Glutathione-Glutathionylspermidine complex = Enzyme-ATP-Glutathione-Glutathionylspermidine complex
